IMP Biosynthesis in Homo sapiens
Subsystem of RECON1, a genome-scale metabolic model of Homo sapiens. It holds 10 reactions and 6 genes.

1. Glutamine phosphoribosyldiphosphate amidotransferase (GLUPRT), EC 2.4.2.14
   L-Glutamine + H2O + 5-Phospho-alpha-D-ribose 1-diphosphate -> L-Glutamate + Diphosphate + 5-Phospho-beta-D-ribosylamine  (cytosol)
   Genes: PPAT

2. Phosphoribosylglycinamide synthase (PRAGSr), EC 6.3.4.13
   ATP + Glycine + 5-Phospho-beta-D-ribosylamine <-> ADP + N1-(5-Phospho-D-ribosyl)glycinamide + H+ + Phosphate  (cytosol)
   Genes: GART or GART

3. Phosphoribosylglycinamide formyltransferase (GARFT), EC 2.1.2.2
   10-Formyltetrahydrofolate + N1-(5-Phospho-D-ribosyl)glycinamide <-> N2-Formyl-N1-(5-phospho-D-ribosyl)glycinamide + H+ + 5,6,7,8-Tetrahydrofolate  (cytosol)
   Genes: GART or GART

4. Phosphoribosylformylglycinamidine synthase (PRFGS), EC 6.3.5.3
   ATP + N2-Formyl-N1-(5-phospho-D-ribosyl)glycinamide + L-Glutamine + H2O -> ADP + 2-(Formamido)-N1-(5-phospho-D-ribosyl)acetamidine + L-Glutamate + H+ + Phosphate  (cytosol)
   Genes: PFAS

5. Phosphoribosylaminoimidazole synthase (PRAIS), EC 6.3.3.1
   ATP + 2-(Formamido)-N1-(5-phospho-D-ribosyl)acetamidine -> ADP + 5-amino-1-(5-phospho-D-ribosyl)imidazole + 2 H+ + Phosphate  (cytosol)
   Genes: GART or GART

6. Phosphoribosylaminoimidazole carboxylase (AIRCr), EC 4.1.1.21
   5-amino-1-(5-phospho-D-ribosyl)imidazole + CO2 <-> 5-amino-1-(5-phospho-D-ribosyl)imidazole-4-carboxylate + H+  (cytosol)
   Genes: PAICS

7. Phosphoribosylaminoimidazolesuccinocarboxamide synthase (PRASCSi), EC 6.3.2.6
   5-amino-1-(5-phospho-D-ribosyl)imidazole-4-carboxylate + L-Aspartate + ATP <-> (S)-2-[5-Amino-1-(5-phospho-D-ribosyl)imidazole-4-carboxamido]succinate + ADP + H+ + Phosphate  (cytosol)
   Genes: PAICS

8. Adenylosuccinate lyase (ADSL2r), EC 4.3.2.2
   (S)-2-[5-Amino-1-(5-phospho-D-ribosyl)imidazole-4-carboxamido]succinate -> 5-Amino-1-(5-Phospho-D-ribosyl)imidazole-4-carboxamide + Fumarate  (cytosol)
   Genes: ADSL or ADSL

9. Phosphoribosylaminoimidazolecarboxamide formyltransferase (AICART), EC 2.1.2.3
   10-Formyltetrahydrofolate + 5-Amino-1-(5-Phospho-D-ribosyl)imidazole-4-carboxamide <-> 5-Formamido-1-(5-phospho-D-ribosyl)imidazole-4-carboxamide + 5,6,7,8-Tetrahydrofolate  (cytosol)
   Genes: ATIC

10. IMP cyclohydrolase (IMPC), EC 2.1.2.3, 3.5.4.10
   H2O + IMP <-> 5-Formamido-1-(5-phospho-D-ribosyl)imidazole-4-carboxamide  (cytosol)
   Genes: ATIC

Genes: ADSL, ATIC, PAICS, GART, PPAT, PFAS